sulfite oxidation IV

Organism: Arabidopsis thaliana
Source: AraCyc 15.0

Identifier: PWY-5326
Pathway class: Sulfite Oxidation
Linked pathways: sulfate -> sulfate activation for sulfonation -> sulfate reduction II (assimilatory)
Evidence: author statement, experimental
References: PMID 8586770, 16407262, 15653809, 16307306, 11598126

Summary:
General background: Sulfite is generated endogenously by the metabolism of sulfur-containing amino acids such as methionine and cysteine. In addition, sulfite is formed from sulfur dioxide, an environmental pollutant, and is provided exogenously, either as a constituent of certain fruits, or as a preservative in dried fruits, vegetables and wine [PMID 8586770] [PMID 16407262]. Sulfite in excess will cause damage to the organism, by breaking disulfide bridges (sulfitolysis), forming metabolic inhibitors such as hydroxysulfonates and interfere with the availability of essential cations required for nutrition. 

About the pathway: Sulfite oxidation is different in plants and animals. In vertebrates the role of sulfite oxidation lays in the detoxification of sulfite derived from the decomposition of sulfur-containing amino acids. Plants assimilate sulfur by reducing sulfate via sulfite to sulfide to form cysteine. One major point is the different location of sulfite oxidase (SO). The enzyme is found in vertebrates in the mitochondria whereas the plant SO has been localized to the peroxisome [PMID 15653809]. Sulfite oxidation constitutes a converse pathway to sulfate assimilation which has been found in chloroplasts. Therefore, peroxisomal sulfite detoxification solves the problem of having two counteracting pathways in the same cell compartment [PMID 16307306]. 

In contrast to its animal counterpart SO lacks the heme domain, hence being the only known Mo enzyme that possesses no other redox-active centers [PMID 11598126]. It has been demonstrated that the reaction catalyzed by sulfite oxidase involves the conversion of molecular oxygen into hydrogen peroxide [PMID 16407262].

While sulfite produced during the process of sulfate assimilation is fast converted into sulfide, SO has been discussed to serve as 'safety valve' to detoxify increased levels of sulfite [PMID 16307306] which would be harmful to plants. Under such conditions (high sulfite concentration) the catalase in the peroxisomes is inhibited and excess hydrogen peroxide adds sulfite oxidizing capacities in a non-enzymatically way, hence both enzymatic and non-enzymatic steps are involved in the sulfite oxidation in plants [PMID 16407262].

Steps:
1. oxygen + H2O + sulfite => hydrogen peroxide + sulfate (EC 1.8.3.1; SULFITE-OXIDASE-RXN)
   enzyme: sulfite oxidase, encoded by SOX (AT3G01910.1); Km sulfite 33.8 µM; evidence: experimental, PMID 15653809, 16407262, 11598126

Genes (1): SOX
